Translation in Escherichia coli IAI39
Subsystem of iECIAI39_1322, a genome-scale metabolic model of Escherichia coli IAI39. It holds 1 reaction and 1 gene.

- 2 H+ + Alpha-D-Ribose 5-phosphate + Uracil → H2O + Pseudouridine 5 phosphate C9H11N2O9P in the cytosol. Pseudouridylate synthase, encoded by rluD.